Diaphyseal medullary stenosis with malignant fibrous histiocytoma
KEGG disease H02735
Category: Congenital malformation

Diaphyseal medullary stenosis with malignant fibrous histiocytoma (DMSMFH) is a rare autosomal dominant syndrome characterized by bone dysplasia, myopathy, and bone cancer. It has been reported that mutations in MTAP cause this syndrome. MTAP encodes methylthioadenosine phosphorylase that plays a crucial role in the salvage pathway for adenine and methionine in all tissues.

[Genes]
MTAP (methylthioadenosine phosphorylase)

[Classification]
Human diseases in ICD-11 classification > 20 Developmental anomalies > Multiple developmental anomalies or syndromes > LD24  Syndromes with skeletal anomalies as a major feature

[Cross-references]
ICD-11: LD24.1Y
MeSH: C536169
OMIM: 112250

[References]
Camacho-Vanegas O et al. Primate genome gain and loss: a bone dysplasia, muscular dystrophy, and bone cancer syndrome resulting from mutated retroviral-derived MTAP transcripts. Am J Hum Genet 90:614-27 (2012) doi:10.1016/j.ajhg.2012.02.024
Martignetti JA et al. Diaphyseal medullary stenosis with malignant fibrous histiocytoma: a hereditary bone dysplasia/cancer syndrome maps to 9p21-22. Am J Hum Genet 64:801-7 (1999) doi:10.1086/302297
